Organism: Escherichia coli K-12 MG1655
Source: ECMDB

## Reactions of these enzymes among the pathway's metabolites
1. Oxoglutaric acid + NAD + Coenzyme A => NADH + Carbon dioxide + Succinyl-CoA; enzyme: 2-oxoglutarate dehydrogenase E1 component (sucA), Dihydrolipoyl dehydrogenase (lpdA), Dihydrolipoyllysine-residue succinyltransferase component of 2-oxoglutarate dehydrogenase complex (sucB)
2. Succinyl-CoA + Adenosine diphosphate + Phosphate + ADP => Adenosine triphosphate + Coenzyme A + Succinic acid; enzyme: Succinyl-CoA ligase [ADP-forming] subunit alpha (sucD), Succinyl-CoA ligase [ADP-forming] subunit beta (sucC)
3. Succinic acid + Ubiquinone-6 => Fumaric acid + Ubiquinol-6; enzyme: Succinate dehydrogenase cytochrome b556 subunit (sdhC), Succinate dehydrogenase flavoprotein subunit (sdhA), Succinate dehydrogenase hydrophobic membrane anchor subunit (sdhD), Succinate dehydrogenase iron-sulfur subunit (sdhB)
4. Fumaric acid + Water => L-Malic acid; enzyme: Fumarate hydratase class I, aerobic (fumA), Fumarate hydratase class I, anaerobic (fumB), Fumarate hydratase class II (fumC)
5. L-Malic acid => Fumaric acid + Water (PMID 22102590); enzyme: Fumarate hydratase class I, aerobic (fumA)
6. L-Malic acid + NAD => Oxalacetic acid + NADH (PMID 22102590); enzyme: Malate dehydrogenase (mdh)
7. Oxalacetic acid + Water + Acetyl-CoA => Citric acid + Coenzyme A + Hydrogen Ion; enzyme: Citrate synthase (gltA)
8. Citric acid <=> cis-Aconitic acid + Water (R01325; PMID 21988831); enzyme: Aconitate hydratase 1 (acnA), Aconitate hydratase 2 (acnB)
9. Water + cis-Aconitic acid <=> Citric acid; enzyme: Aconitate hydratase 1 (acnA), Aconitate hydratase 2 (acnB)
10. cis-Aconitic acid + Water => D-threo-Isocitric acid; enzyme: Aconitate hydratase 1 (acnA), Aconitate hydratase 2 (acnB)
11. D-threo-Isocitric acid + NADP => Carbon dioxide + NADPH + Oxoglutaric acid; enzyme: Isocitrate dehydrogenase [NADP] (icd)
12. L-Malic acid + Quinone => Oxalacetic acid + Hydroquinone; enzyme: Malate:quinone oxidoreductase (mqo)
13. Succinyl-CoA + Adenosine diphosphate + Phosphate => Adenosine triphosphate + Coenzyme A + Succinic acid; enzyme: Succinyl-CoA ligase [ADP-forming] subunit alpha (sucD), Succinyl-CoA ligase [ADP-forming] subunit beta (sucC)

## Proteins
2-oxoglutarate dehydrogenase E1 component (sucA, b0726, P0AFG3); Aconitate hydratase 1 (acnA, b1276, P25516); Aconitate hydratase 2 (acnB, b0118, P36683); Citrate synthase (gltA, b0720, P0ABH7); Dihydrolipoyl dehydrogenase (lpdA, b0116, P0A9P0); Dihydrolipoyllysine-residue succinyltransferase component of 2-oxoglutarate dehydrogenase complex (sucB, b0727, P0AFG6); Fumarate hydratase class I, aerobic (fumA, b1612, P0AC33); Fumarate hydratase class I, anaerobic (fumB, b4122, P14407); Fumarate hydratase class II (fumC, b1611, P05042); Isocitrate dehydrogenase [NADP] (icd, b1136, P08200); Malate dehydrogenase (mdh, b3236, P61889); Malate:quinone oxidoreductase (mqo, b2210, P33940); Succinate dehydrogenase cytochrome b556 subunit (sdhC, b0721, P69054); Succinate dehydrogenase flavoprotein subunit (sdhA, b0723, P0AC41); Succinate dehydrogenase hydrophobic membrane anchor subunit (sdhD, b0722, P0AC44); Succinate dehydrogenase iron-sulfur subunit (sdhB, b0724, P07014); Succinyl-CoA ligase [ADP-forming] subunit alpha (sucD, b0729, P0AGE9); Succinyl-CoA ligase [ADP-forming] subunit beta (sucC, b0728, P0A836)

## Metabolites
ADP; Acetyl-CoA; Adenosine triphosphate; Carbon dioxide; Citric acid; Coenzyme A; D-threo-Isocitric acid; FAD; Fumaric acid; Hydrogen ion; Hydroquinone; L-Malic acid; NAD; NADH; NADP; NADPH; Oxalacetic acid; Oxoglutaric acid; Phosphate; Quinone; Succinic acid; Succinyl-CoA; Ubiquinol-6; Ubiquinone-6; Water; cis-Aconitic acid; ferroheme b

Pathway: TCA cycle (ubiquinol-6) (PW001006)